Type: protein
Organism: Homo sapiens

Targets:
[this protein] up-regulates Excitatory_synaptic_transmission (phenotype) (indirect). PMID 24564659
[this protein] up-regulates the activity of GNAO1 by binding. PMID 37742189
[this protein] up-regulates the activity of GNAS by binding. PMID 20055706
[this protein] up-regulates the quantity of calcium(2+) (small molecule) by relocalization. PMID 29953871

Regulator: GRM7
Identifier: Q14831
Protein name: Metabotropic glutamate receptor 7